Phosphoribosylformylglycinamidine synthase subunit PurL (gene PURL, UniProt Q6FZI9, HMDBP13471); also called FGAM synthase, Formylglycinamide ribonucleotide amidotransferase subunit II, Glutamine amidotransferase PurL, Phosphoribosylformylglycinamidine synthase subunit II, FGAR amidotransferase II, FGAR-AT II

Organism: Bartonella quintana str. Toulouse
EC: 6.3.5.3
Specific function: Part of the phosphoribosylformylglycinamidine synthase complex involved in the purines biosynthetic pathway. Catalyzes the ATP-dependent conversion of formylglycinamide ribonucleotide (FGAR) and glutamine to yield formylglycinamidine ribonucleotide (FGAM) and glutamate. The FGAM synthase complex is composed of three subunits. PurQ produces an ammonia molecule by converting glutamine to glutamate. PurL transfers the ammonia molecule to FGAR to form FGAM in an ATP-dependent manner. PurS interacts with PurQ and PurL and is thought to assist in the transfer of the ammonia molecule from PurQ to PurL.
Domains: AIRS (PF00586), AIRS_C (PF02769), FGAR-AT_linker (PF18072)

Associated metabolites
Acetamidine

Pathways
Biosynthesis of secondary metabolites (map01110); IMP biosynthesis via de novo pathway; Purine metabolism (map00230)

Gene Ontology
Biological process: 'de novo' IMP biosynthetic process
Cellular component: cytoplasm
Molecular function: magnesium ion binding; ATP binding; phosphoribosylformylglycinamidine synthase activity

References
PMID 15210978